Target: G protein-coupled receptor kinase 1
Class: enzyme
Family: Opsin/rhodopsin kinases
Genes: human GRK1; mouse Grk1; rat Grk1

Ligands:
1. balanol (inhibitor, inhibition; pIC50 6.5; human; PMID 20128603)